# BPSL1086 regulon

Organism: Burkholderia glumae BGR1
Source: RegPrecise 3
Regulator type: Transcription factor
Size: 5 genes in 2 operons
Method: comparative genomics reconstruction; positions are relative to the first gene's start codon

Regulated operons:
- BMA1950-PF00892-aspB-COG251 (TdcF). Site: GAACTGTACAG-(13)-CGATTGTACCG-(0)-TTACTGTTCCG-(8)-GATTACAGTTT at -323 (score 17.4). Genes: BMA1950 (bglu_1g26840): Riboflavin-specific deaminase; PF00892 (bglu_1g26850): Permease of the drug/metabolite transporter (DMT) superfamily; aspB (bglu_1g26860): Aspartate aminotransferase (AspB-4) (EC 2.6.1.1); COG251 (TdcF) (bglu_1g26870): Endoribonuclease, L-PSP family.
- PF01810. Site: AACTCGTACCG-(13)-AAACTGTATCG-(0)-GTACTGTATCG-(8)-CGCTACACTGG at -112 (score 17.1). Genes: PF01810 (bglu_2g00680): Transporter, LysE family.

Biological process: Metabolite transport
Regulator family: GntR/MocR
Regulator locus tag: bglu_1g26830
Regulog: BPSL1086 - Burkholderia
